RAPGEF3 (Rap guanine nucleotide exchange factor (GEF) 3)
Signalling relations curated in SPIKE. Organism: Homo sapiens.

- Member of: GEFs (family)
- Interacts with: RAP1B (IP) [PMID 18692051]